Candidate Homo sapiens genes, from OCR of the figure and alias matching: TGFB2, IL2, CD4, TGFB3, CD8A, TGFB1, CD8B

Caption: The role of transforming growth factor-β (TGF-β) in the differentiation pathway of CD8+regulatory T cells. In response to antigen stimulation, the combination of IL-2 produced by CD4+ cells and the active form of TGF-β produced by natural killer (NK) cells or macrophages (not shown) induce CD8+ cells to lose their cytotoxic potential and become regulatory, TGF-β-producing, Th3-like cells. IL-2 also enhances the extracellular conversion of TGF-β from the latent to the biologically active form.
Paper: The potential of human regulatory T cells generated ex vivo as a treatment for lupus and other chronic inflammatory diseases. David A Horwitz, et al. Arthritis Res. 2002;4(4):241-246. PMC128930, F1
Pathway figure: The role of transforming growth factorB (TGFB) in the differentiation pathway of CD8+regulatory T cells
